Organism: Ruegeria pomeroyi (strain ATCC 700808 / DSM 15171 / DSS-3) (Silicibacter pomeroyi)

Sub-pathway: L-isoleucine from 2-oxobutanoate
Step 2 of 4: Ketol-acid reductoisomerase (NADP(+)), gene ilvC (SPO1366), UniProt Q5LTP7, EC 1.1.1.86
  (2R)-2,3-dihydroxy-3-methylbutanoate + NADP(+) = (2S)-2-acetolactate + NADPH + H(+) [RHEA:22068]
  (2R,3R)-2,3-dihydroxy-3-methylpentanoate + NADP(+) = (S)-2-ethyl-2-hydroxy-3-oxobutanoate + NADPH + H(+) [RHEA:13493]
  Cofactors: Mg(2+)
  Evidence for the pathway: by sequence model
Step 3 of 4: Dihydroxy-acid dehydratase, gene ilvD (SPO3314), UniProt Q5LN98, EC 4.2.1.9
  (2R)-2,3-dihydroxy-3-methylbutanoate => 3-methyl-2-oxobutanoate + H2O [RHEA:24809]
  (2R,3R)-2,3-dihydroxy-3-methylpentanoate => (S)-3-methyl-2-oxopentanoate + H2O [RHEA:27694]
  Cofactors: [2Fe-2S] cluster, Mg(2+)
  Evidence for the pathway: by sequence model

Pathway: L-isoleucine biosynthesis (amino-acid biosynthesis) in Ruegeria pomeroyi (strain ATCC 700808 / DSM 15171 / DSS-3) (Silicibacter pomeroyi).
